Ndufs4 PMID:25652399
GO-CAM causal activity model. Organism: Mus musculus.

Activities:
1. activity of Ndufs4 [PMID 25652399]
   is causally upstream of or within innate immune response [PMID 25652399]; inflammatory response [PMID 25652399]; neuron apoptotic process [PMID 25652399]; visual perception [PMID 25652399]

Gene products: Ndufs4